Text mining of the figure suggests these Homo sapiens genes: TLR4, MYD88, TRAF6, TNF

Caption: Pattern recognition receptors TLR4 activate the immune regulatory pathway of NF-κB
Paper: Nutritional Intervention with Antimicrobial Peptides Improves Growth Performance, Muscle Quality, Antioxidant Capacity, and Immune Function of Crucian Carp (Carassius auratus) Through TLR4/NF-κB Signaling Pathway. Xiaoqing Dong, et al. Animals (Basel). 2025 Sep;15(17). PMC12427309, F9
Pathway figure: Nutritional Intervention with Antimicrobial Peptides Improves Growth Performance, Muscle Quality, Antioxidant Capacity, and Immune Function of Crucian Carp (Carassius auratus) Through TLR4/NFKB Signaling Pathway
